# Uridine-cytidine kinase 1 (gene UCK1, UniProt Q0P5A4, BMDBP00583)

Organism: Bos taurus
Type: enzyme
EC: 2.7.1.48
General function: Nucleotide transport and metabolism
Specific function: Phosphorylates uridine and cytidine to uridine monophosphate and cytidine monophosphate. Does not phosphorylate deoxyribonucleosides or purine ribonucleosides. Can use ATP or GTP as a phosphate donor (By similarity).

## Reactions
Deoxycytidine + Adenosine triphosphate => dCMP + ADP
Uridine + Adenosine triphosphate => Uridine 5'-monophosphate + ADP

## Associated metabolites
Cytidine; Uridine

## Pathways
CTP biosynthesis via salvage pathway; CTP from cytidine: step 1/3.; Pyrimidine Metabolism (SMP0087247); UMP biosynthesis via salvage pathway; UMP from uridine: step 1/1